NUP62: innate immunity interactions
Curated in InnateDB. Organism: Homo sapiens.

- BFSP1 interacts with NUP62 (physical association). two hybrid, PMID 25416956
- NUP62 interacts with ATXN7 (physical association). affinity chromatography technology, PMID 21078624; pull down, epithelial cell, embryonic kidney cell line, PMID 21078624